Reaction: 12-Dehydrocholic acid (MNXM1091589) [side 1] = 12-Dehydrocholic acid (MNXM1091589) [side 2]
Mass and charge balanced. Transport between compartments.
Compounds:
- 12-Dehydrocholic acid (MNXM1091589; biggM:12dhchol)

The same reaction in each source database:
- BiGG: 12-Dehydrocholic acid; 12-Oxodeoxycholic acid; 12oxo-3alpha,7alpha-Dihydroxy-5beta-cholan-24-oic acid [model boundary] = 12-Dehydrocholic acid; 12-Oxodeoxycholic acid; 12oxo-3alpha,7alpha-Dihydroxy-5beta-cholan-24-oic acid [cytosol]
- BiGG: 12-Dehydrocholic acid; 12-Oxodeoxycholic acid; 12oxo-3alpha,7alpha-Dihydroxy-5beta-cholan-24-oic acid [model boundary] = 12-Dehydrocholic acid; 12-Oxodeoxycholic acid; 12oxo-3alpha,7alpha-Dihydroxy-5beta-cholan-24-oic acid [extracellular]

Names: DM 12dhchol(c); EX 12dhchol(e)

Source identifiers: BiGG DM_12dhchol_c, BiGG EX_12dhchol_e
MetaNetX MNXR155852
